Cad74A
Organism: Drosophila melanogaster

Receptors in cell-cell communication lists:
- Cad74A: listed by FlyPhoneDB, FlyPhoneDB2; other; high rank; annotation